# sigB regulon

Organism: Bacillus subtilis 168
Source: SubtiWiki

RNA polymerase sigma factor SigB

Activated targets (229):
- guaD (BSU_13170), guanine deaminase: sigma factor
Operon yfkJ-yfkI-yfkH
  - yfkJ (BSU_07880), protein tyrosine phosphatase: sigma factor
  - yfkI (BSU_07890), unknown: sigma factor
  - yfkH (BSU_07900), unknown: sigma factor
- yocB (BSU_19150), ribosome hibernation factor Balon: sigma factor
Operon menE-menC
  - menE (BSU_30790), o-succinylbenzoate-CoA ligase: sigma factor
  - menC (BSU_30780), O-succinylbenzoate synthase: sigma factor
Operon mhqO-mhqP
  - mhqO (BSU_05490), hydroquinone-specific dioxygenase: sigma factor
  - mhqP (BSU_05500), unknown: sigma factor
- spo0E (BSU_13640), Spo0A-P phosphatase: sigma factor
Operon yebE-yebG
  - yebE (BSU_06400), unknown: sigma factor
  - yebG (BSU_06410), unknown: sigma factor
- dps (BSU_30650), mini-ferritin: sigma factor
- yhcM (BSU_09140), unknown: sigma factor
- yybO (BSU_40570), unknown: sigma factor
Operon aag-yxzF
  - aag (BSU_38620), hypoxanthine-DNA glycosylase: sigma factor
  - yxzF (BSU_38610), unknown: sigma factor
Operon ywiE-ywjA-ywjB
  - ywiE (BSU_37240), minor cardiolipin synthetase: sigma factor
  - ywjA (BSU_37230), ABC transporter (ATP-binding protein): sigma factor
  - ywjB (BSU_37220), unknown: sigma factor
Operon ctsR-mcsA-mcsB-clpC-radA-disA
  - ctsR (BSU_00830), transcription repressor: sigma factor
  - mcsA (BSU_00840), activator of McsB kinase activity: sigma factor
  - mcsB (BSU_00850), protein arginine kinase: sigma factor
  - clpC (BSU_00860), AAA unfoldase, ATPase subunit of the ClpC-ClpP protease: sigma factor
  - radA (BSU_00870), branch migration transferase, 6-O-methylguanine-DNA methyltransferase: sigma factor
  - disA (BSU_00880), DNA integrity scanning protein, has diadenylate cyclase activity: sigma factor
Operon ypuB-ypuC/1-ypuC/2
  - ypuB (BSU_23340), unknown: sigma factor
  - ypuC/1 (BSU_23329), unknown: sigma factor
  - ypuC/2 (BSU_23330), unknown: sigma factor
- gtaB (BSU_35670), UTP-glucose-1-phosphate uridylyltransferase: sigma factor
Operon yhxD-as-comK-yhzC
  - yhxD (BSU_10430), unknown: sigma factor
  - as-comK (new_1116857_1117712_c), antisense RNA to comK: sigma factor
  - yhzC (BSU_10410), unknown: sigma factor
- nhaX (BSU_09690), unknown: sigma factor
- gabD (BSU_03910), succinate-semialdehyde dehydrogenase (NADP): sigma factor
- yerD (BSU_06590), unknown: sigma factor
- ybyB (BSU_02110), unknown: sigma factor
- ycbP (BSU_02590), unknown: sigma factor
Operon secG-yvaK-rnr-smpB-ssrA
  - secG (BSU_33630), preprotein translocase subunit: sigma factor
  - yvaK (BSU_33620), unknown: sigma factor
  - rnr (BSU_33610), exoribonuclease RNase R (EC 3.1.-.-): sigma factor
  - smpB (BSU_33600), tmRNA-binding protein: sigma factor
  - ssrA (BSU_misc_RNA_55), tmRNA: sigma factor
Operon forC1-forE1
  - forC1 (BSU_12160), formate:menadione oxidoreductase: sigma factor
  - forE1 (BSU_12170), essential subunit of formate:menadione oxidoreductase ForC1-ForE1: sigma factor
- ipi (BSU_11130), intracellular proteinase inhibitor: sigma factor
- yvgN (BSU_33400), glyoxal reductase: sigma factor
- spx (BSU_11500), transcriptional regulator Spx: sigma factor
- cypC (BSU_02100), fatty acid beta-hydroxylating cytochrome P450, protection against paraquat stress: sigma factor
Operon ohrB-ykzN
  - ohrB (BSU_13160), unknown: sigma factor
  - ykzN (BSU_13169), unknown: sigma factor
Operon yceC-yceD-yceE-meeF-yceG-yceH
  - yceC (BSU_02890), unknown: sigma factor
  - yceD (BSU_02900), unknown: sigma factor
  - yceE (BSU_02910), unknown: sigma factor
  - meeF (BSU_02920), manganese resistance protein: sigma factor
  - yceG (BSU_02930), unknown: sigma factor
  - yceH (BSU_02940), unknown: sigma factor
- ywtG (BSU_35830), putative glucose transporter: sigma factor
- yjgB (BSU_12150), unknown: sigma factor
Operon csbB-yfhO
  - csbB (BSU_08600), lipoteichoic acid glycosyltransferase: sigma factor
  - yfhO (BSU_08610), glycosyltransferase: sigma factor
- csbC (BSU_39810), putative sugar-H+ symporter: sigma factor
- yflT (BSU_07550), unknown: sigma factor
- ydaG (BSU_04220), putative pyridoxamine 5'-phosphate oxidase: sigma factor
Operon rsbR-rsbS-rsbT-rsbU-rsbV-rsbW-sigB-rsbX
  - rsbR (BSU_04670), activator of RsbT kinase activity, stressosome sensor protein: sigma factor
  - rsbS (BSU_04680), scaffold protein of the stressosome, anti-RsbT: sigma factor
  - rsbT (BSU_04690), PP2C activator, protein serine kinase: sigma factor
  - rsbU (BSU_04700), protein serine phosphatase, environmental PP2C: sigma factor
  - rsbV (BSU_04710), anti-anti-SigB: sigma factor
  - rsbW (BSU_04720), anti-sigma factor, protein serine kinase: sigma factor
  - sigB (BSU_04730), RNA polymerase sigma factor SigB: sigma factor
  - rsbX (BSU_04740), protein serine phosphatase, feedback PP2C: sigma factor
- ysnF (BSU_28340), unknown: sigma factor
- yvrE (BSU_33200), glucono-lactonase: sigma factor
- yycD (BSU_40450), unknown: sigma factor
- yvbG (BSU_33850), unknown: sigma factor
- ygxB (BSU_09390), unknown: sigma factor
Operon yitT-ipi
  - yitT (BSU_11120), unknown: sigma factor
- yaaH (BSU_00160), N-acetylglucosaminidase: sigma factor
- yflA (BSU_07750), unknown: sigma factor
- yraA (BSU_27020), glyoxalase III-like enzyme: sigma factor
- ykuT (BSU_14210), anion-selective mechanosensitive channel of small conductance: sigma factor
Operon yktC-ykzC
  - yktC (BSU_14670), nucleotidase: sigma factor
  - ykzC (BSU_14680), unknown: sigma factor
Operon yhdN-plsC
  - yhdN (BSU_09530), aldo/keto reductase, specific for NADP: sigma factor
  - plsC (BSU_09540), acyl-ACP:1-acylglycerolphosphate acyltransferase: sigma factor
- yxjI (BSU_38940), unknown: sigma factor
- mgsR (BSU_24770), transcriptional regulator: sigma factor
Operon katE-yxiS
  - katE (BSU_39050), catalase 2: sigma factor
  - yxiS (BSU_39040), unknown: sigma factor
- yxbG (BSU_39840), unknown: sigma factor
- ydaS (BSU_04370), unknown: sigma factor
- ytkC (BSU_30640), unknown: sigma factor
Operon facZ-ytxH-brxC
  - facZ (BSU_29780), coordinator of Z-rings: sigma factor
  - ytxH (BSU_29770), unknown: sigma factor
  - brxC (BSU_29760), monothiol bacilliredoxin: sigma factor
- clpP (BSU_34540), ATP-dependent Clp protease proteolytic subunit: sigma factor
Operon yxaA-yxaB
  - yxaA (BSU_40040), putative glycerate kinase: sigma factor
  - yxaB (BSU_40030), putative exopolysaccaride synthase: sigma factor
- ytaB (BSU_30930), unknown: sigma factor
Operon ymaE-ymzB
  - ymaE (BSU_17250), unknown: sigma factor
  - ymzB (BSU_17240), unknown: sigma factor
- yhdF (BSU_09450), unknown: sigma factor
Operon yxjJ-yxjI
  - yxjJ (BSU_38930), unknown: sigma factor
- yxnA (BSU_40000), unknown: sigma factor
Operon ydaD-ydaE
  - ydaD (BSU_04190), unknown: sigma factor
  - ydaE (BSU_04200), lyxose isomerase: sigma factor
- yisP (BSU_10810), farnesyl diphosphate phosphatase: sigma factor
- ydaP (BSU_04340), pyruvate:quinone oxidoreductases: sigma factor
Operon ydaJ-ydaK-ydaL-ydaM-ydaN
  - ydaJ (BSU_04270), lipoprotein: sigma factor
  - ydaK (BSU_04280), putative c-di-GMP receptor protein, general stress protein: sigma factor
  - ydaL (BSU_04290), unknown: sigma factor
  - ydaM (BSU_04300), unknown: sigma factor
  - ydaN (BSU_04310), unknown: sigma factor
- ushA, undecaprenyl-monophosphate sugar hydrolase: sigma factor
- gspA (BSU_38430), general stress protein: sigma factor
- katX (BSU_38630), catalase (major catalase in spores): sigma factor
- ywzA (BSU_38180), unknown: sigma factor
- opuE (BSU_06660), proline transporter: sigma factor
Operon phoP-phoR
  - phoP (BSU_29110), two-component response regulator (OmpR family): sigma factor
  - phoR (BSU_29100), two-component sensor kinase: sigma factor
Operon bmr-bmrR
  - bmr (BSU_24010), multidrug-efflux transporter: sigma factor
  - bmrR (BSU_24020), transcriptional activator (MerR family): sigma factor
- ywmE (BSU_36720), unknown: sigma factor
Operon yaaI-yaaH
  - yaaI (BSU_00170), unknown: sigma factor
Operon csbX-bofC
  - csbX (BSU_27760), putative 2-oxoglutarate permease: sigma factor
  - bofC (BSU_27750), forespore regulator of the sigma-K checkpoint: sigma factor
- yvgO (BSU_33410), unknown: sigma factor
Operon ytkK-ytkL
  - ytkK (BSU_29420), unknown: sigma factor
  - ytkL (BSU_29410), unknown: sigma factor
Operon yugU-yuzH
  - yugU (BSU_31280), unknown: sigma factor
  - yuzH (BSU_31279), unknown: sigma factor
- hpf (BSU_35310), ribosome hibernation promoting factor: sigma factor
- iolW (BSU_33530), scyllo-inositol dehydrogenase: sigma factor
- yjzE (BSU_11839), unknown: sigma factor
Operon chaA-yfkD
  - chaA (BSU_07920), calcium export via proton antiporter: sigma factor
  - yfkD (BSU_07930), unknown: sigma factor
- ywlB (BSU_36960), unknown: sigma factor
Operon ydaD-ydaE-ydaF-ydaG
  - ydaF (BSU_04210), unknown: sigma factor
Operon ylxS-nusA-rnpM-rplGA-infB-ylxP-rbfA
  - ylxS (BSU_16590), unknown: sigma factor
  - nusA (BSU_16600), transcription termination factor: sigma factor
  - rnpM (BSU_16610), modulator of RNase P: sigma factor
  - rplGA (BSU_16620), unknown: sigma factor
  - infB (BSU_16630), initiation factor IF-2: sigma factor
  - ylxP (BSU_16640), unknown: sigma factor
  - rbfA (BSU_16650), ribosome-binding factor A: sigma factor
- ydhK (BSU_05790), unknown: sigma factor
- ypuD (BSU_23300), putative intramembrane metalloprotease: sigma factor
- yyzH (BSU_40529), unknown: sigma factor
- ykzI (BSU_14660), unknown: sigma factor
Operon SR7P-S1134
  - SR7P (new_3036310_3036529_c), antisense RNA to [a gene], regulatory protein: sigma factor
  - S1134 (new_3035475_3036308_c), antisense RNA to [a gene]: sigma factor
Operon ctc-pth-fin
  - ctc (BSU_00520), ribosomal protein BL25: sigma factor
  - spoVC (BSU_00530), peptidyl-tRNA hydrolase: sigma factor
  - fin (BSU_00540), feedback inhibitor of SigF activity: sigma factor
Operon yfhF-yfhE-yfhD
  - yfhF (BSU_08510), unknown: sigma factor
  - yfhE (BSU_08500), unknown: sigma factor
  - yfhD (BSU_08490), unknown: sigma factor
- trxA (BSU_28500), thioredoxin: sigma factor
Operon yflD-yflB-yflA
  - yflD (BSU_07720), unknown: sigma factor
  - yflB (BSU_07735), unknown: sigma factor
- ywsB (BSU_35970), unknown: sigma factor
Operon yfhK-yfhL-yfhM
  - yfhK (BSU_08570), unknown: sigma factor
  - yfhL (BSU_08580), resistence protein (against toxic peptide SdpC): sigma factor
  - yfhM (BSU_08590), epoxide hydrolase: sigma factor
- yyzG (BSU_40259), unknown: sigma factor
- ysdB (BSU_28830), unknown: sigma factor
- nadE (BSU_03130), NH3-dependent NAD+ synthetase: sigma factor
Operon ydaT-ydaS
  - ydaT (BSU_04380), unknown: sigma factor
Operon ytiB-luxS
  - ytiB (BSU_30690), unknown: sigma factor
  - luxS (BSU_30670), S-ribosylhomocysteine lyase: sigma factor
- csbA (BSU_35180), unknown: sigma factor
- csbD (BSU_36670), unknown: sigma factor
- aldY (BSU_38830), aldehyde dehydrogenase (NAD): sigma factor
- yvzE (BSU_35699), unknown: sigma factor
- ywjC (BSU_37210), unknown: sigma factor
- rsbRD (BSU_24760), RsbR paralog: sigma factor
Operon bmrU-bmr-bmrR
  - bmrU (BSU_24000), multidrug resistance protein: sigma factor
- corA (BSU_24740), unknown: sigma factor
Operon cdd-era-yqzL-recO
  - cdd (BSU_25300), cytidine deaminase: sigma factor
  - era (BSU_25290), GTP-binding protein: sigma factor
  - yqzL (BSU_25289), unknown: sigma factor
  - recO (BSU_25280), mediator of RecA binding to ssDNA: sigma factor
Operon ycdF-ycdG
  - ycdF (BSU_02830), unknown: sigma factor
  - ycdG (BSU_02840), unknown: sigma factor
- yczO (BSU_04039), unknown: sigma factor
- opuD (BSU_30070), glycine betaine transporter: sigma factor
Operon yqhQ-yqhP
  - yqhQ (BSU_24490), unknown: sigma factor
  - yqhP (BSU_24500), unknown: sigma factor
- yqhB (BSU_24750), unknown: sigma factor
- ydbD (BSU_04430), unknown: sigma factor
- yfkM (BSU_07850), glyoxalase III-like enzyme: sigma factor
- gsiB (BSU_04400), general stress protein: sigma factor
- rpmEB (BSU_30700), accessory ribosomal protein: sigma factor
- sodA (BSU_25020), superoxide dismutase: sigma factor
- yxkO (BSU_38720), ADP/ATP-dependent NAD(P)H-hydrate dehydratase: sigma factor
Operon yflG-yflH-yflI
  - yflG (BSU_07690), methionine aminopeptidase: sigma factor
  - yflH (BSU_07680), unknown: sigma factor
  - yflI (BSU_07670), unknown: sigma factor
Operon ywsA-S1384
  - ywsA (BSU_35980), unknown: sigma factor
  - S1384 (new_3708133_3708785), 3'UTR of ywsA: sigma factor
Operon yacL-ispD-ispF
  - yacL (BSU_00890), unknown: sigma factor
  - ispD (BSU_00900), 2-C-methyl-D-erythritol 4-phosphate cytidylyltransferase: sigma factor
  - ispF (BSU_00910), 2-C-methyl-D-erythrol-2,4-cyclodiphosphate synthase: sigma factor
- yydC (BSU_40210), unknown: sigma factor
Operon yjbC-spx
  - yjbC (BSU_11490), unknown: sigma factor
Operon ywmF-csbD
  - ywmF (BSU_36680), unknown: sigma factor
Operon yoxC-yoxB-yoaA
  - yoxC (BSU_18510), unknown: sigma factor
  - yoxB (BSU_18520), unknown: sigma factor
  - yoaA (BSU_18530), unknown: sigma factor
- ydaC (BSU_04180), unknown: sigma factor
Operon galM-dacC
  - galM (BSU_18360), aldose-1-epimerase (mutarotase): sigma factor
  - dacC (BSU_18350), penicillin-binding protein 4A, D-alanyl-D-alanine carboxypeptidase: sigma factor
Operon ykgA-ykgB
  - ykgA (BSU_13020), unknown: sigma factor
  - ykgB (BSU_13010), 6-phosphogluconolactonase: sigma factor
- yocK (BSU_19240), general stress protein: sigma factor
- yuzA (BSU_31380), unknown: sigma factor
- dctB (BSU_04440), C4-dicarboxylate binding protein: sigma factor
- yfkT (BSU_07760), part of the YfkQ-YfkR-YfkT germinant receptor: sigma factor
- yfkQ (BSU_07790), part of the YfkQ-YfkR-YfkT germinant receptor: sigma factor
- yfkS (BSU_07770), D protein for the YfkQ-YfkR-YfkT germinant receptor: sigma factor
- yfkR (BSU_07780), part of the YfkQ-YfkR-YfkT germinant receptor: sigma factor
- yqjL (BSU_23830), putative hydrolase: sigma factor
- ytfP (BSU_30060), unknown: sigma factor
- aerA (BSU_05150), amino acid export regulator A: sigma factor
- ydzE (BSU_05140), unknown: sigma factor
- yjiC (BSU_12220), UDP-dependent macrolide glycosyltransferase: sigma factor
- yjiB (BSU_12210), monooxygenase CYP109B1: sigma factor
- S1290 (new_3460206_3462957), antisense RNA for the opuBA-opuBB-opuBC-opuBD operon: sigma factor

Regulator gene: RNA polymerase sigma-37 factor (sigma(B))
Function: general stress response, biocontrol of fungal growth
Locus: BSU_04730
References: PMID 11544224, 11532142, 10482513, 10220166, 22174379, 24878601, 26577401, 27518094, 33042030, 33466511, 36653740, 37251512
